mfsd12a (ZFIN:ZDB-GENE-030131-4642)
GO-CAM causal activity model. Organism: Danio rerio.

Annotated activities:
- mfsd12a acts causally upstream of or within pigment accumulation [PMID 29025994]